The intrinsic immune system in the pathogenesis of GN
Models of gouty nephropathy: exploring disease mechanisms and identifying potential therapeutic targets. Lin Wang, et al. Front Med (Lausanne). 2024;11(NA). PMC10937455, F1

The role of the intrinsic immune system in the pathogenesis of GN. MSU activates the NF-κB signaling pathway by binding CD14 to Toll-like receptors (TLRs) on the cell membrane to recruit bone marrow differentiation response (MyD88), further activation Iκκ, and activated Iκκ cause phosphorylation of IκB to release NF-κB into the nucleus, which regulates the NF-κB signaling pathway, which modulates nuclear transcription and synthesis of interleukin-1β (Pro-IL-1β). Elevated uric acid levels induce oxidative stress and activate the NF-κB signaling pathway, thereby enhancing NF-κB nuclear transcription and activating the NLRP3 inflammasome, leading to the production of caspase-1. This, in turn, promotes the maturation and release of IL-1β, thereby exacerbating the inflammatory response (All figures were created using the BioRender)

Text mining of the figure suggests these Homo sapiens genes: NLRP3, CD14, MYD88
